Candidate Homo sapiens genes, from OCR of the figure and alias matching: MDH2, PFKL, PFKM, PFKP, PAEP, PREP, PTPN22, HADHA, CS, IZUMO1R

Caption: Metabolic engineering methods can be used to improve the production of citric acid, which is produced in mitochondria. Enzymes indicated by bold arrows may be increased or altered to boost metabolic flux. The rTCA pathway is represented by the yellow bold arrow, while the PFK can be modified to alleviate feedback inhibition as shown by the green bold arrow. Dotted arrows indicate transmembrane transport. Pfk, 6-phosphofructokinase; MtpA, mitochondrial transport protein A; mdh, malate dehydrogenase; FumRs, fumarate reductase; Fum1s, fumarase; ppc, pyruvate carboxylase; pckA, phosphoenolpyruvate carboxykinase A; Frds1, fumarate reductase d1; pyc, pyruvate carboxylase
Paper: Advancements in metabolic engineering: unlocking the potential of key organic acids for sustainable industrial applications. Tengfei Wang, et al. Front Bioeng Biotechnol. 2025;13(NA). PMC11933101, F4
Pathway figure: Metabolic engineering methods can be used to improve the production of citric acid, which is produced in mitochondria
